# YdcR regulon

Organism: Methylibium petroleiphilum PM1
Source: RegPrecise 3
Regulator type: Transcription factor
Size: 3 genes in 1 operons
Method: comparative genomics reconstruction; positions are relative to the first gene's start codon

Regulated operons:
Operon Mpe_A0753-COG2863-COG3258
  Site: AACTGATCTGGTTTT-(9)-ATCTGAGCCTTCAAA at -46 (score 7.7)
  Mpe_A0753: putative transmembrane protein
  COG2863 (Mpe_A0754): Probable cytochrome c2
  COG3258 (Mpe_A0755): Putative diheme cytochrome c-553

Regulator family: GntR/MocR
Regulator locus tag: Mpe_A0752, Mpe_A2446
Regulog: YdcR - Comamonadaceae
